tumor-associated calcium signal transducer 2
KEGG ortholog K17288
Symbol: TACSTD2

Diseases:
Gelatinous drop-like corneal dystrophy (H00953)

Functional classification:
KEGG Orthology (KO) > Brite Hierarchies > Protein families: signaling and cellular processes > Exosome
Exosome > Exosomal proteins > Exosomal proteins of breast milk

Genes in model organisms:
Homo sapiens (human): TACSTD2
Mus musculus (house mouse): Tacstd2
Rattus norvegicus (rat): Tacstd2

References:
Tsujikawa M et al. Identification of the gene responsible for gelatinous drop-like corneal dystrophy. Nat Genet 21:420-3 (1999) doi:10.1038/7759
